Category: Kelch like
Organism: Homo sapiens
Source: HGNC, mainclass

Members (42):
- ENC1, GAN, IPP, IVNS1ABP, KEAP1, KLHL1, KLHL10, KLHL11, KLHL12, KLHL13, KLHL14, KLHL15, KLHL17, KLHL18, KLHL2, KLHL20, KLHL21, KLHL22, KLHL23, KLHL24, KLHL25, KLHL26, KLHL28, KLHL29, KLHL3, KLHL30, KLHL31, KLHL32, KLHL33, KLHL34, KLHL35, KLHL36, KLHL38, KLHL4, KLHL40, KLHL41, KLHL42, KLHL5, KLHL6, KLHL7, KLHL8, KLHL9